Curated chemical-gene interactions, Comparative Toxicogenomics Database (part 109 of 110)
Organism: Homo sapiens

- [NOG protein co-treated with Vorinostat co-treated with the compound co-treated with 4-(5-benzo(1,3)dioxol-5-yl-4-pyridin-2-yl-1H-imidazol-2-yl)benzamide] results in increased expression of SP140L mRNA (PMID 27188386)
- [NOG protein co-treated with Vorinostat co-treated with the compound co-treated with 4-(5-benzo(1,3)dioxol-5-yl-4-pyridin-2-yl-1H-imidazol-2-yl)benzamide] results in increased expression of SP5 mRNA (PMID 27188386)
- [NOG protein co-treated with Vorinostat co-treated with the compound co-treated with 4-(5-benzo(1,3)dioxol-5-yl-4-pyridin-2-yl-1H-imidazol-2-yl)benzamide] results in increased expression of SPAG1 mRNA (PMID 27188386)
- [NOG protein co-treated with Vorinostat co-treated with the compound co-treated with 4-(5-benzo(1,3)dioxol-5-yl-4-pyridin-2-yl-1H-imidazol-2-yl)benzamide] results in increased expression of SPHK1 mRNA (PMID 27188386)
- [NOG protein co-treated with Vorinostat co-treated with the compound co-treated with 4-(5-benzo(1,3)dioxol-5-yl-4-pyridin-2-yl-1H-imidazol-2-yl)benzamide] results in increased expression of SPX mRNA (PMID 27188386)
- [NOG protein co-treated with Vorinostat co-treated with the compound co-treated with 4-(5-benzo(1,3)dioxol-5-yl-4-pyridin-2-yl-1H-imidazol-2-yl)benzamide] results in increased expression of SRPX mRNA (PMID 27188386)
- [NOG protein co-treated with Vorinostat co-treated with the compound co-treated with 4-(5-benzo(1,3)dioxol-5-yl-4-pyridin-2-yl-1H-imidazol-2-yl)benzamide] results in increased expression of SSUH2 mRNA (PMID 27188386)
- [NOG protein co-treated with Vorinostat co-treated with the compound co-treated with 4-(5-benzo(1,3)dioxol-5-yl-4-pyridin-2-yl-1H-imidazol-2-yl)benzamide] results in increased expression of ST14 mRNA (PMID 27188386)
- [NOG protein co-treated with Vorinostat co-treated with the compound co-treated with 4-(5-benzo(1,3)dioxol-5-yl-4-pyridin-2-yl-1H-imidazol-2-yl)benzamide] results in increased expression of STAT6 mRNA (PMID 27188386)
- [NOG protein co-treated with Vorinostat co-treated with the compound co-treated with 4-(5-benzo(1,3)dioxol-5-yl-4-pyridin-2-yl-1H-imidazol-2-yl)benzamide] results in increased expression of STEAP1 mRNA (PMID 27188386)
- [NOG protein co-treated with Vorinostat co-treated with the compound co-treated with 4-(5-benzo(1,3)dioxol-5-yl-4-pyridin-2-yl-1H-imidazol-2-yl)benzamide] results in increased expression of STMN2 mRNA (PMID 27188386)
- [NOG protein co-treated with Vorinostat co-treated with the compound co-treated with 4-(5-benzo(1,3)dioxol-5-yl-4-pyridin-2-yl-1H-imidazol-2-yl)benzamide] results in increased expression of STRA6 mRNA (PMID 27188386)
- [NOG protein co-treated with Vorinostat co-treated with the compound co-treated with 4-(5-benzo(1,3)dioxol-5-yl-4-pyridin-2-yl-1H-imidazol-2-yl)benzamide] results in increased expression of SULT1C2 mRNA (PMID 27188386)
- [NOG protein co-treated with Vorinostat co-treated with the compound co-treated with 4-(5-benzo(1,3)dioxol-5-yl-4-pyridin-2-yl-1H-imidazol-2-yl)benzamide] results in increased expression of SV2C mRNA (PMID 27188386)
- [NOG protein co-treated with Vorinostat co-treated with the compound co-treated with 4-(5-benzo(1,3)dioxol-5-yl-4-pyridin-2-yl-1H-imidazol-2-yl)benzamide] results in increased expression of SYT4 mRNA (PMID 27188386)
- [NOG protein co-treated with Vorinostat co-treated with the compound co-treated with 4-(5-benzo(1,3)dioxol-5-yl-4-pyridin-2-yl-1H-imidazol-2-yl)benzamide] results in increased expression of SYTL4 mRNA (PMID 27188386)
- [NOG protein co-treated with Vorinostat co-treated with the compound co-treated with 4-(5-benzo(1,3)dioxol-5-yl-4-pyridin-2-yl-1H-imidazol-2-yl)benzamide] results in increased expression of SYTL5 mRNA (PMID 27188386)
- [NOG protein co-treated with Vorinostat co-treated with the compound co-treated with 4-(5-benzo(1,3)dioxol-5-yl-4-pyridin-2-yl-1H-imidazol-2-yl)benzamide] results in increased expression of TAC1 mRNA (PMID 27188386)
- [NOG protein co-treated with Vorinostat co-treated with the compound co-treated with 4-(5-benzo(1,3)dioxol-5-yl-4-pyridin-2-yl-1H-imidazol-2-yl)benzamide] results in increased expression of TACSTD2 mRNA (PMID 27188386)
- [NOG protein co-treated with Vorinostat co-treated with the compound co-treated with 4-(5-benzo(1,3)dioxol-5-yl-4-pyridin-2-yl-1H-imidazol-2-yl)benzamide] results in increased expression of TAGLN2 mRNA (PMID 27188386)
- [NOG protein co-treated with Vorinostat co-treated with the compound co-treated with 4-(5-benzo(1,3)dioxol-5-yl-4-pyridin-2-yl-1H-imidazol-2-yl)benzamide] results in increased expression of TAGLN mRNA (PMID 27188386)
- [NOG protein co-treated with Vorinostat co-treated with the compound co-treated with 4-(5-benzo(1,3)dioxol-5-yl-4-pyridin-2-yl-1H-imidazol-2-yl)benzamide] results in increased expression of TAP1 mRNA (PMID 27188386)
- [NOG protein co-treated with Vorinostat co-treated with the compound co-treated with 4-(5-benzo(1,3)dioxol-5-yl-4-pyridin-2-yl-1H-imidazol-2-yl)benzamide] results in increased expression of TBX15 mRNA (PMID 27188386)
- [NOG protein co-treated with Vorinostat co-treated with the compound co-treated with 4-(5-benzo(1,3)dioxol-5-yl-4-pyridin-2-yl-1H-imidazol-2-yl)benzamide] results in increased expression of TBX2 mRNA (PMID 27188386)
- [NOG protein co-treated with Vorinostat co-treated with the compound co-treated with 4-(5-benzo(1,3)dioxol-5-yl-4-pyridin-2-yl-1H-imidazol-2-yl)benzamide] results in increased expression of TCERG1L mRNA (PMID 27188386)
- [NOG protein co-treated with Vorinostat co-treated with the compound co-treated with 4-(5-benzo(1,3)dioxol-5-yl-4-pyridin-2-yl-1H-imidazol-2-yl)benzamide] results in increased expression of TENT5C mRNA (PMID 27188386)
- [NOG protein co-treated with Vorinostat co-treated with the compound co-treated with 4-(5-benzo(1,3)dioxol-5-yl-4-pyridin-2-yl-1H-imidazol-2-yl)benzamide] results in increased expression of TES mRNA (PMID 27188386)
- [NOG protein co-treated with Vorinostat co-treated with the compound co-treated with 4-(5-benzo(1,3)dioxol-5-yl-4-pyridin-2-yl-1H-imidazol-2-yl)benzamide] results in increased expression of TEX9 mRNA (PMID 27188386)
- [NOG protein co-treated with Vorinostat co-treated with the compound co-treated with 4-(5-benzo(1,3)dioxol-5-yl-4-pyridin-2-yl-1H-imidazol-2-yl)benzamide] results in increased expression of TFAP2A-AS1 mRNA (PMID 27188386)
- [NOG protein co-treated with Vorinostat co-treated with the compound co-treated with 4-(5-benzo(1,3)dioxol-5-yl-4-pyridin-2-yl-1H-imidazol-2-yl)benzamide] results in increased expression of TFAP2A mRNA (PMID 27188386)
- [NOG protein co-treated with Vorinostat co-treated with the compound co-treated with 4-(5-benzo(1,3)dioxol-5-yl-4-pyridin-2-yl-1H-imidazol-2-yl)benzamide] results in increased expression of TFAP2B mRNA (PMID 27188386)
- [NOG protein co-treated with Vorinostat co-treated with the compound co-treated with 4-(5-benzo(1,3)dioxol-5-yl-4-pyridin-2-yl-1H-imidazol-2-yl)benzamide] results in increased expression of TFAP2C mRNA (PMID 27188386)
- [NOG protein co-treated with Vorinostat co-treated with the compound co-treated with 4-(5-benzo(1,3)dioxol-5-yl-4-pyridin-2-yl-1H-imidazol-2-yl)benzamide] results in increased expression of TFPI2 mRNA (PMID 27188386)
- [NOG protein co-treated with Vorinostat co-treated with the compound co-treated with 4-(5-benzo(1,3)dioxol-5-yl-4-pyridin-2-yl-1H-imidazol-2-yl)benzamide] results in increased expression of TFPI mRNA (PMID 27188386)
- [NOG protein co-treated with Vorinostat co-treated with the compound co-treated with 4-(5-benzo(1,3)dioxol-5-yl-4-pyridin-2-yl-1H-imidazol-2-yl)benzamide] results in increased expression of THEM4 mRNA (PMID 27188386)
- [NOG protein co-treated with Vorinostat co-treated with the compound co-treated with 4-(5-benzo(1,3)dioxol-5-yl-4-pyridin-2-yl-1H-imidazol-2-yl)benzamide] results in increased expression of TMC5 mRNA (PMID 27188386)
- [NOG protein co-treated with Vorinostat co-treated with the compound co-treated with 4-(5-benzo(1,3)dioxol-5-yl-4-pyridin-2-yl-1H-imidazol-2-yl)benzamide] results in increased expression of TMEFF2 mRNA (PMID 27188386)
- [NOG protein co-treated with Vorinostat co-treated with the compound co-treated with 4-(5-benzo(1,3)dioxol-5-yl-4-pyridin-2-yl-1H-imidazol-2-yl)benzamide] results in increased expression of TMEM144 mRNA (PMID 27188386)
- [NOG protein co-treated with Vorinostat co-treated with the compound co-treated with 4-(5-benzo(1,3)dioxol-5-yl-4-pyridin-2-yl-1H-imidazol-2-yl)benzamide] results in increased expression of TMEM64 mRNA (PMID 27188386)
- [NOG protein co-treated with Vorinostat co-treated with the compound co-treated with 4-(5-benzo(1,3)dioxol-5-yl-4-pyridin-2-yl-1H-imidazol-2-yl)benzamide] results in increased expression of TNFRSF11B mRNA (PMID 27188386)
- [NOG protein co-treated with Vorinostat co-treated with the compound co-treated with 4-(5-benzo(1,3)dioxol-5-yl-4-pyridin-2-yl-1H-imidazol-2-yl)benzamide] results in increased expression of TNFRSF12A mRNA (PMID 27188386)
- [NOG protein co-treated with Vorinostat co-treated with the compound co-treated with 4-(5-benzo(1,3)dioxol-5-yl-4-pyridin-2-yl-1H-imidazol-2-yl)benzamide] results in increased expression of TNFSF11 mRNA (PMID 27188386)
- [NOG protein co-treated with Vorinostat co-treated with the compound co-treated with 4-(5-benzo(1,3)dioxol-5-yl-4-pyridin-2-yl-1H-imidazol-2-yl)benzamide] results in increased expression of TNIK mRNA (PMID 27188386)
- [NOG protein co-treated with Vorinostat co-treated with the compound co-treated with 4-(5-benzo(1,3)dioxol-5-yl-4-pyridin-2-yl-1H-imidazol-2-yl)benzamide] results in increased expression of TNNC1 mRNA (PMID 27188386)
- [NOG protein co-treated with Vorinostat co-treated with the compound co-treated with 4-(5-benzo(1,3)dioxol-5-yl-4-pyridin-2-yl-1H-imidazol-2-yl)benzamide] results in increased expression of TNN mRNA (PMID 27188386)
- [NOG protein co-treated with Vorinostat co-treated with the compound co-treated with 4-(5-benzo(1,3)dioxol-5-yl-4-pyridin-2-yl-1H-imidazol-2-yl)benzamide] results in increased expression of TOX mRNA (PMID 27188386)
- [NOG protein co-treated with Vorinostat co-treated with the compound co-treated with 4-(5-benzo(1,3)dioxol-5-yl-4-pyridin-2-yl-1H-imidazol-2-yl)benzamide] results in increased expression of TPD52L1 mRNA (PMID 27188386)
- [NOG protein co-treated with Vorinostat co-treated with the compound co-treated with 4-(5-benzo(1,3)dioxol-5-yl-4-pyridin-2-yl-1H-imidazol-2-yl)benzamide] results in increased expression of TRABD2B mRNA (PMID 27188386)
- [NOG protein co-treated with Vorinostat co-treated with the compound co-treated with 4-(5-benzo(1,3)dioxol-5-yl-4-pyridin-2-yl-1H-imidazol-2-yl)benzamide] results in increased expression of TRIM14 mRNA (PMID 27188386)
- [NOG protein co-treated with Vorinostat co-treated with the compound co-treated with 4-(5-benzo(1,3)dioxol-5-yl-4-pyridin-2-yl-1H-imidazol-2-yl)benzamide] results in increased expression of TRIM2 mRNA (PMID 27188386)
- [NOG protein co-treated with Vorinostat co-treated with the compound co-treated with 4-(5-benzo(1,3)dioxol-5-yl-4-pyridin-2-yl-1H-imidazol-2-yl)benzamide] results in increased expression of TRIM38 mRNA (PMID 27188386)
- [NOG protein co-treated with Vorinostat co-treated with the compound co-treated with 4-(5-benzo(1,3)dioxol-5-yl-4-pyridin-2-yl-1H-imidazol-2-yl)benzamide] results in increased expression of TRIM9 mRNA (PMID 27188386)
- [NOG protein co-treated with Vorinostat co-treated with the compound co-treated with 4-(5-benzo(1,3)dioxol-5-yl-4-pyridin-2-yl-1H-imidazol-2-yl)benzamide] results in increased expression of TRNP1 mRNA (PMID 27188386)
- [NOG protein co-treated with Vorinostat co-treated with the compound co-treated with 4-(5-benzo(1,3)dioxol-5-yl-4-pyridin-2-yl-1H-imidazol-2-yl)benzamide] results in increased expression of TRPM3 mRNA (PMID 27188386)
- [NOG protein co-treated with Vorinostat co-treated with the compound co-treated with 4-(5-benzo(1,3)dioxol-5-yl-4-pyridin-2-yl-1H-imidazol-2-yl)benzamide] results in increased expression of TRPS1 mRNA (PMID 27188386)
- [NOG protein co-treated with Vorinostat co-treated with the compound co-treated with 4-(5-benzo(1,3)dioxol-5-yl-4-pyridin-2-yl-1H-imidazol-2-yl)benzamide] results in increased expression of TSHR mRNA (PMID 27188386)
- [NOG protein co-treated with Vorinostat co-treated with the compound co-treated with 4-(5-benzo(1,3)dioxol-5-yl-4-pyridin-2-yl-1H-imidazol-2-yl)benzamide] results in increased expression of TYRP1 mRNA (PMID 27188386)
- [NOG protein co-treated with Vorinostat co-treated with the compound co-treated with 4-(5-benzo(1,3)dioxol-5-yl-4-pyridin-2-yl-1H-imidazol-2-yl)benzamide] results in increased expression of UBASH3B mRNA (PMID 27188386)
- [NOG protein co-treated with Vorinostat co-treated with the compound co-treated with 4-(5-benzo(1,3)dioxol-5-yl-4-pyridin-2-yl-1H-imidazol-2-yl)benzamide] results in increased expression of UGT2B28 mRNA (PMID 27188386)
- [NOG protein co-treated with Vorinostat co-treated with the compound co-treated with 4-(5-benzo(1,3)dioxol-5-yl-4-pyridin-2-yl-1H-imidazol-2-yl)benzamide] results in increased expression of UGT8 mRNA (PMID 27188386)
- [NOG protein co-treated with Vorinostat co-treated with the compound co-treated with 4-(5-benzo(1,3)dioxol-5-yl-4-pyridin-2-yl-1H-imidazol-2-yl)benzamide] results in increased expression of UNC5C mRNA (PMID 27188386)
- [NOG protein co-treated with Vorinostat co-treated with the compound co-treated with 4-(5-benzo(1,3)dioxol-5-yl-4-pyridin-2-yl-1H-imidazol-2-yl)benzamide] results in increased expression of UNC80 mRNA (PMID 27188386)
- [NOG protein co-treated with Vorinostat co-treated with the compound co-treated with 4-(5-benzo(1,3)dioxol-5-yl-4-pyridin-2-yl-1H-imidazol-2-yl)benzamide] results in increased expression of USP28 mRNA (PMID 27188386)
- [NOG protein co-treated with Vorinostat co-treated with the compound co-treated with 4-(5-benzo(1,3)dioxol-5-yl-4-pyridin-2-yl-1H-imidazol-2-yl)benzamide] results in increased expression of USP43 mRNA (PMID 27188386)
- [NOG protein co-treated with Vorinostat co-treated with the compound co-treated with 4-(5-benzo(1,3)dioxol-5-yl-4-pyridin-2-yl-1H-imidazol-2-yl)benzamide] results in increased expression of VAMP8 mRNA (PMID 27188386)
- [NOG protein co-treated with Vorinostat co-treated with the compound co-treated with 4-(5-benzo(1,3)dioxol-5-yl-4-pyridin-2-yl-1H-imidazol-2-yl)benzamide] results in increased expression of VASH2 mRNA (PMID 27188386)
- [NOG protein co-treated with Vorinostat co-treated with the compound co-treated with 4-(5-benzo(1,3)dioxol-5-yl-4-pyridin-2-yl-1H-imidazol-2-yl)benzamide] results in increased expression of VAV3 mRNA (PMID 27188386)
- [NOG protein co-treated with Vorinostat co-treated with the compound co-treated with 4-(5-benzo(1,3)dioxol-5-yl-4-pyridin-2-yl-1H-imidazol-2-yl)benzamide] results in increased expression of VEGFC mRNA (PMID 27188386)
- [NOG protein co-treated with Vorinostat co-treated with the compound co-treated with 4-(5-benzo(1,3)dioxol-5-yl-4-pyridin-2-yl-1H-imidazol-2-yl)benzamide] results in increased expression of VGLL1 mRNA (PMID 27188386)
- [NOG protein co-treated with Vorinostat co-treated with the compound co-treated with 4-(5-benzo(1,3)dioxol-5-yl-4-pyridin-2-yl-1H-imidazol-2-yl)benzamide] results in increased expression of WDR72 mRNA (PMID 27188386)
- [NOG protein co-treated with Vorinostat co-treated with the compound co-treated with 4-(5-benzo(1,3)dioxol-5-yl-4-pyridin-2-yl-1H-imidazol-2-yl)benzamide] results in increased expression of WNT4 mRNA (PMID 27188386)
- [NOG protein co-treated with Vorinostat co-treated with the compound co-treated with 4-(5-benzo(1,3)dioxol-5-yl-4-pyridin-2-yl-1H-imidazol-2-yl)benzamide] results in increased expression of WWTR1 mRNA (PMID 27188386)
- [NOG protein co-treated with Vorinostat co-treated with the compound co-treated with 4-(5-benzo(1,3)dioxol-5-yl-4-pyridin-2-yl-1H-imidazol-2-yl)benzamide] results in increased expression of ZFP42 mRNA (PMID 27188386)
- [NOG protein co-treated with Vorinostat co-treated with the compound co-treated with 4-(5-benzo(1,3)dioxol-5-yl-4-pyridin-2-yl-1H-imidazol-2-yl)benzamide] results in increased expression of ZHX2 mRNA (PMID 27188386)
- [NOG protein co-treated with Vorinostat co-treated with the compound co-treated with 4-(5-benzo(1,3)dioxol-5-yl-4-pyridin-2-yl-1H-imidazol-2-yl)benzamide] results in increased expression of ZIC1 mRNA (PMID 27188386)
- [NOG protein co-treated with Vorinostat co-treated with the compound co-treated with 4-(5-benzo(1,3)dioxol-5-yl-4-pyridin-2-yl-1H-imidazol-2-yl)benzamide] results in increased expression of ZIC3 mRNA (PMID 27188386)
- [NOG protein co-treated with Vorinostat co-treated with the compound co-treated with 4-(5-benzo(1,3)dioxol-5-yl-4-pyridin-2-yl-1H-imidazol-2-yl)benzamide] results in increased expression of ZNF396 mRNA (PMID 27188386)
- [NOG protein co-treated with Vorinostat co-treated with the compound co-treated with 4-(5-benzo(1,3)dioxol-5-yl-4-pyridin-2-yl-1H-imidazol-2-yl)benzamide] results in increased expression of ZNF485 mRNA (PMID 27188386)
- [NOG protein co-treated with Vorinostat co-treated with the compound co-treated with 4-(5-benzo(1,3)dioxol-5-yl-4-pyridin-2-yl-1H-imidazol-2-yl)benzamide] results in increased expression of ZNF703 mRNA (PMID 27188386)
- the compound inhibits the reaction [Berberine inhibits the reaction [Lipopolysaccharides results in increased expression of NOS2 mRNA]] (PMID 40010574)
- the compound inhibits the reaction [Berberine inhibits the reaction [Lipopolysaccharides results in increased expression of NOS2 protein]] (PMID 40010574)
- the compound inhibits the reaction [Agmatine inhibits the reaction [Palmitic Acid results in increased activity of and results in decreased phosphorylation of NOS3 protein]] (PMID 35747990)
- the compound inhibits the reaction [amurensin G results in increased phosphorylation of NOS3 protein] (PMID 22982565)
- the compound inhibits the reaction [Fenofibrate results in increased activity of NOS3 protein] (PMID 20580385)
- the compound inhibits the reaction [Fenofibrate results in increased expression of NR0B2 mRNA] (PMID 19593819)
- the compound inhibits the reaction [Artesunate results in increased cleavage of PARP1 protein] (PMID 33002460)
- the compound inhibits the reaction [beta-ionone results in increased cleavage of PARP1 protein] (PMID 36843289)
- the compound inhibits the reaction [N-methylisoindigotin results in increased cleavage of PARP1 protein] (PMID 26887594)
- the compound promotes the reaction [Silybin results in increased cleavage of PARP1 protein] (PMID 34053323)
- TP53 mutant form inhibits the reaction [the compound results in increased cleavage of PARP1 protein] (PMID 23274516)
- the compound inhibits the reaction [ginsenoside Rg2 results in decreased expression of PCK1 mRNA] (PMID 22062806)
- the compound inhibits the reaction [Resveratrol results in decreased expression of PPARA mRNA] (PMID 24584901)
- the compound promotes the reaction [[Glucose co-treated with Palmitic Acid] results in decreased expression of PPARA mRNA] (PMID 39265716)
- the compound inhibits the reaction [[kaempferol co-treated with Luteolin] inhibits the reaction [TGFB1 protein results in decreased expression of PPARG mRNA]] (PMID 37308028)
- the compound inhibits the reaction [Resveratrol results in decreased expression of PPARG mRNA] (PMID 24584901)
- the compound promotes the reaction [[Glucose co-treated with Palmitic Acid] results in decreased expression of PPARG mRNA] (PMID 39265716)
- the compound inhibits the reaction [ginsenoside Rg2 results in decreased expression of PPARGC1A mRNA] (PMID 22062806)
- the compound inhibits the reaction [PQQ Cofactor inhibits the reaction [Rotenone results in decreased expression of PPARGC1A protein]] (PMID 32860006)
- the compound inhibits the reaction [Resveratrol inhibits the reaction [tert-Butylhydroperoxide results in decreased expression of PPARGC1A protein]] (PMID 25522270)
- the compound promotes the reaction [[Glucose co-treated with Palmitic Acid] results in decreased expression of PPARGC1A mRNA] (PMID 39265716)
- the compound promotes the reaction [[Glucose co-treated with Palmitic Acid] results in decreased expression of PPARGC1A protein] (PMID 39265716)
- the compound promotes the reaction [tert-Butylhydroperoxide results in decreased expression of PPARGC1A protein] (PMID 25522270)
- the compound inhibits the reaction [[Air Pollutants results in increased abundance of Particulate Matter] which results in increased expression of PRDX5 protein] (PMID 29753072)
- 4-(4-fluorophenyl)-2-(4-hydroxyphenyl)-5-(4-pyridyl)imidazole inhibits the reaction [the compound results in decreased expression of PRKAA1 mRNA] (PMID 31900833)
- Acetylcysteine inhibits the reaction [the compound results in decreased expression of PRKAA1 mRNA] (PMID 31900833)
- the compound inhibits the reaction [Capsaicin results in increased expression of PRKAA1 protein] (PMID 36044967)
- the compound inhibits the reaction [[kaempferol co-treated with Luteolin] inhibits the reaction [TGFB1 protein results in decreased expression of PRKAA1 mRNA]] (PMID 37308028)
- the compound inhibits the reaction [pachymic acid results in increased phosphorylation of PRKAA1 protein] (PMID 35524978)
- the compound inhibits the reaction [PRKAA1 protein results in decreased phosphorylation of RPS6 protein] (PMID 19625624)
- the compound inhibits the reaction [Quercetin results in increased phosphorylation of and results in increased activity of PRKAA1 protein] (PMID 19293639)
- the compound inhibits the reaction [SIRT3 protein results in increased phosphorylation of PRKAA1 protein] (PMID 39291655)
- the compound inhibits the reaction [Tetrachlorodibenzodioxin results in increased expression of and results in increased phosphorylation of PRKAA1 protein] (PMID 36534932)
- PRKAA1 protein inhibits the reaction [the compound results in decreased expression of SQSTM1 protein] (PMID 31900833)
- PRKAA1 protein inhibits the reaction [the compound results in decreased expression of TET2 protein] (PMID 31900833)
- the compound inhibits the reaction [Capsaicin results in increased expression of PRKAA2 protein] (PMID 36044967)
- the compound inhibits the reaction [PRKAA2 protein results in decreased phosphorylation of RPS6 protein] (PMID 19625624)
- the compound inhibits the reaction [SIRT3 protein results in increased phosphorylation of PRKAA2 protein] (PMID 39291655)
- the compound inhibits the reaction [sodium arsenite results in increased phosphorylation of PRKAG2 protein] (PMID 38734222)
- the compound inhibits the reaction [Genistein results in increased expression of PTEN protein] (PMID 20673057)
- [the compound co-treated with Quercetin] results in decreased expression of PTGS2 protein (PMID 24705122)
- the compound inhibits the reaction [Berberine inhibits the reaction [Lipopolysaccharides results in increased expression of PTGS2 mRNA]] (PMID 40010574)
- the compound inhibits the reaction [Berberine inhibits the reaction [Lipopolysaccharides results in increased expression of PTGS2 protein]] (PMID 40010574)
- the compound inhibits the reaction [gastrodin inhibits the reaction [Oleic Acid results in increased expression of PTGS2 mRNA]] (PMID 26634892)
- the compound inhibits the reaction [Quercetin results in decreased expression of PTGS2 protein] (PMID 19293639)
- the compound promotes the reaction [[Air Pollutants results in increased abundance of Particulate Matter] which results in increased phosphorylation of RELA protein] (PMID 29753072)
- the compound inhibits the reaction [[Dexamethasone co-treated with ascorbate-2-phosphate co-treated with beta-glycerophosphoric acid] affects the phosphorylation of RPS6KB1 protein] (PMID 23111315)
- the compound inhibits the reaction [Nicotine promotes the reaction [Dextran Sulfate results in decreased phosphorylation of RPS6KB1 protein]] (PMID 31926917)
- the compound inhibits the reaction [[Resveratrol results in increased abundance of Calcium] which results in decreased expression of RPS6KB1 protein modified form] (PMID 23680031)
- the compound inhibits the reaction [sodium arsenite results in decreased phosphorylation of RPS6KB1 protein] (PMID 38101599)
- the compound inhibits the reaction [[Resveratrol results in increased abundance of Calcium] which results in increased activity of RPTOR protein modified form] (PMID 23680031)
- the compound inhibits the reaction [[Dexamethasone co-treated with ascorbate-2-phosphate co-treated with beta-glycerophosphoric acid] results in increased expression of RUNX2 mRNA] (PMID 23111315)
- [the compound co-treated with TNF protein] results in decreased expression of SIRT1 protein (PMID 24145604)
- the compound inhibits the reaction [Fenofibrate results in increased expression of SIRT1 protein] (PMID 34520103)
- the compound inhibits the reaction [Resveratrol results in increased expression of SIRT1] (PMID 24584901)
- the compound inhibits the reaction [Resveratrol results in increased expression of SIRT1 protein] (PMID 25943029)
- the compound inhibits the reaction [[TNF protein co-treated with Resveratrol] results in increased expression of SIRT1 protein] (PMID 24145604)
- the compound inhibits the reaction [SIRT3 protein results in decreased expression of SLC7A11 protein] (PMID 39291655)
- the compound promotes the reaction [Silybin results in decreased expression of SLC2A1 protein] (PMID 34053323)
- the compound promotes the reaction [Silybin results in decreased expression of SLC2A4 protein] (PMID 34053323)
- the compound inhibits the reaction [[[Colforsin co-treated with Rolipram] results in increased abundance of Cyclic AMP] which results in increased expression of SOCS3 protein] (PMID 23782265)
- the compound inhibits the reaction [flavone results in increased expression of SOCS3 protein] (PMID 23782265)
- the compound inhibits the reaction [Genistein results in increased expression of SOD2 mRNA] (PMID 20673057)
- the compound inhibits the reaction [Genistein results in increased expression of SOD2 protein] (PMID 20673057)
- the compound inhibits the reaction [Methotrexate results in increased expression of SOD2 mRNA] (PMID 25575725)
- the compound inhibits the reaction [Resveratrol results in increased expression of SOD2 protein] (PMID 25065674)
- Chloroquine inhibits the reaction [the compound results in decreased expression of SQSTM1 protein] (PMID 31900833)
- the compound inhibits the reaction [graphene oxide results in decreased expression of SQSTM1 protein] (PMID 32430275)
- the compound inhibits the reaction [Nicotine promotes the reaction [Dextran Sulfate results in decreased expression of SQSTM1 protein]] (PMID 31926917)
- the compound inhibits the reaction [sodium arsenite results in increased expression of SQSTM1 protein] (PMID 38734222)
- the compound inhibits the reaction [deoxypodophyllotoxin inhibits the reaction [T0901317 results in increased expression of SREBF1 protein]] (PMID 30148990)
- the compound inhibits the reaction [Huangqin-Tang inhibits the reaction [Palmitic Acid results in increased expression of SREBF1 protein]] (PMID 37142143)
- the compound inhibits the reaction [nuciferine inhibits the reaction [Palmitic Acid results in increased expression of SREBF1 mRNA]] (PMID 35565866)
- the compound inhibits the reaction [platycodin D inhibits the reaction [Glucose results in increased expression of SREBF1 mRNA]] (PMID 23319015)
- the compound inhibits the reaction [platycodin D inhibits the reaction [Glucose results in increased expression of SREBF1 protein]] (PMID 23319015)
- the compound inhibits the reaction [puag-haad inhibits the reaction [T0901317 results in increased expression of SREBF1 protein]] (PMID 29702089)
- the compound inhibits the reaction [S-allylcysteine results in decreased expression of SREBF1 protein] (PMID 23465592)
- the compound promotes the reaction [Tetradecanoylphorbol Acetate results in increased cleavage of SREBF2 protein] (PMID 29499335)
- the compound inhibits the reaction [5-methyltetrahydrofolate inhibits the reaction [Palmitic Acid results in decreased phosphorylation of STK11 protein]] (PMID 26400185)
- the compound inhibits the reaction [ginsenoside Rg2 results in increased phosphorylation of STK11 protein] (PMID 22062806)
- the compound promotes the reaction [[Glucose co-treated with Palmitic Acid] results in decreased expression of TERT mRNA] (PMID 39265716)
- the compound promotes the reaction [[Glucose co-treated with Palmitic Acid] results in decreased expression of TERT protein] (PMID 39265716)
- Acetylcysteine inhibits the reaction [the compound results in decreased expression of TET2 protein] (PMID 31900833)
- Chloroquine inhibits the reaction [the compound results in decreased expression of TET2 mRNA] (PMID 31900833)
- Chloroquine inhibits the reaction [the compound results in decreased expression of TET2 protein] (PMID 31900833)
- the compound promotes the reaction [[Glucose co-treated with Palmitic Acid] results in decreased expression of TFAM mRNA] (PMID 39265716)
- the compound inhibits the reaction [nuciferine affects the localization of TFEB protein] (PMID 37126988)
- the compound inhibits the reaction [Berberine inhibits the reaction [Lipopolysaccharides results in increased expression of TNF mRNA]] (PMID 40010574)
- the compound inhibits the reaction [Berberine inhibits the reaction [Lipopolysaccharides results in increased expression of TNF protein]] (PMID 40010574)
- the compound inhibits the reaction [gastrodin inhibits the reaction [Oleic Acid results in increased expression of TNF mRNA]] (PMID 26634892)
- Acetylcysteine inhibits the reaction [the compound results in increased expression of and results in increased phosphorylation of TP53 protein] (PMID 23274516)
- Caffeine inhibits the reaction [the compound results in increased expression of and results in increased phosphorylation of TP53 protein] (PMID 23274516)

Compound: dorsomorphin (MeSH C516138)
